HSD17B2 (Homo sapiens): relations recorded in Recon X
These relations were computed from reaction records, so a cited paper may support only one of the underlying steps.

HSD17B2 catalyses a step that follows the step catalysed by CYP17A1 [PMID 7578007, 8099587, 10049998, 12915666, 15562394, 15640159 and 7 more]; HSD3B2 [PMID 8099587, 12832414]; STS [PMID 2668275, 6957717, 8099587, 16054388].
HSD17B2 catalyses a step that precedes the step catalysed by CYP1A2 [PMID 8099587, 9380738, 10910964, 15961252, 16054388, 16790556]; CYP1B1 [PMID 1449532, 8099587, 8910454, 9380738, 10910964, 11074351 and 11 more]; CYP2A13 [PMID 8099587, 9380738]; CYP2A6 [PMID 8099587, 9380738, 11940569]; CYP2B6 [PMID 8099587, 9380738]; CYP2C18 [PMID 8099587, 9380738]; CYP2C9 [PMID 8099587, 9380738]; CYP2D6 [PMID 8099587, 9380738]; CYP2E1 [PMID 8099587, 9380738]; CYP2F1 [PMID 8099587, 9380738]; CYP2J2 [PMID 8099587, 9380738]; CYP2S1 [PMID 8099587, 9380738]; CYP3A4 [PMID 1449532, 2271712, 8099587, 8910454, 9047321, 9380738 and 5 more]; CYP3A43 [PMID 8099587, 9380738, 15579107]; CYP3A7 [PMID 2722762, 8099587, 9380738, 15579107, 15845858, 15937338 and 3 more]; CYP4B1 [PMID 8099587, 9380738]; CYP4F11 [PMID 8099587, 9380738]; CYP4F12 [PMID 8099587, 9380738]; CYP4F8 [PMID 8099587, 9380738]; CYP4X1 [PMID 8099587, 9380738]; CYP4Z1 [PMID 8099587, 9380738]; SRD5A1 [PMID 2339109, 8099587, 11940569, 23685396, 23856005]; SRD5A2 [PMID 2339109, 8099587, 11940569, 23856005]; UGT1A10 [PMID 8099587, 9295054, 11300766, 15117964, 15472229, 16054388]; UGT2B28 [PMID 8099587, 9295054, 11300766, 15117964].
HSD17B2 controls consumption of androst-4-ene-3,17-dione [PMID 8099587]; estrone [PMID 8099587, 16054388].
HSD17B2 controls production of 17beta-estradiol [PMID 8099587, 16054388]; testosterone [PMID 8099587].